Reaction: GTP:cytidine 5'-phosphotransferase
KEGG reaction R00517

## Equation
GTP + Cytidine <=> GDP + CMP

## Compounds
* GDP (C00035, C10H15N5O11P2)
* GTP (C00044, C10H16N5O14P3)
* CMP (C00055, C9H14N3O8P)
* Cytidine (C00475, C9H13N3O5)

## Substrate-product pairs
* GDP / GTP (RC00002)
* CMP / Cytidine (RC00017)

## Pathways
* Pyrimidine metabolism (map00240)
* Metabolic pathways (map01100)
* Nucleotide metabolism (map01232)

## Enzymes
* uridine/cytidine kinase (EC 2.7.1.48)

## Orthologs
* uridine kinase (udk, UCK, K00876): human UCKL1, UCK2, UCK1; budding yeast DAS2, URK1; Arabidopsis AT1G26190, UKL3, AT1G73980, UKL2, UKL5, UKL4, UK/UPRT1; E. coli udk

## Cross-references
* RHEA: 28165
